Organism: Homo sapiens

## Subunits
Bromodomain-containing protein 4 (BRD4, UniProt O60885). Chromatin reader protein that recognizes and binds acetylated histones and plays a key role in transmission of epigenetic memory across cell divisions and transcription regulation. Remains associated with acetylated chromatin throughout the entire cell cycle and provides epigenetic memory for postmitotic G1 gene transcription by preserving acetylated chromatin status and maintaining high-order chromatin structure. During interphase, plays a key role in regulating the transcription of signal-inducible genes by associating with the P-TEFb complex and recruiting it to promoters: BRD4 is required to form the transcriptionally active P-TEFb complex by displacing negative regulators such as HEXIM1 and 7SKsnRNA complex from P-TEFb, thereby transforming it into an active form that can then phosphorylate the C-terminal domain (CTD) of RNA polymerase II. Promotes phosphorylation of 'Ser-2' of the C-terminal domain (CTD) of RNA polymerase II. According to a report, directly acts as an atypical protein kinase and mediates phosphorylation of 'Ser-2' of the C-terminal domain (CTD) of RNA polymerase II; these data however need additional evidences in vivo (PubMed:22509028). In addition to acetylated histones, also recognizes and binds acetylated RELA, leading to further recruitment of the P-TEFb complex and subsequent activation of NF-kappa-B. Also acts as a regulator of p53/TP53-mediated transcription: following phosphorylation by CK2, recruited to p53/TP53 specific target promoters.
Cyclin-T1 (CCNT1, UniProt O60563). Regulatory subunit of the cyclin-dependent kinase pair (CDK9/cyclin-T1) complex, also called positive transcription elongation factor B (P-TEFb), which is proposed to facilitate the transition from abortive to productive elongation by phosphorylating the CTD (carboxy-terminal domain) of the large subunit of RNA polymerase II (RNA Pol II). In case of HIV or SIV infections, binds to the transactivation domain of the viral nuclear transcriptional activator, Tat, thereby increasing Tat's affinity for the transactivating response RNA element (TAR RNA). Serves as an essential cofactor for Tat, by promoting RNA Pol II activation, allowing transcription of viral genes.
Cell division protein kinase 9 (CDK9, UniProt P50750), EC 2.7.11.22; 2.7.11.23. Member of the cyclin-dependent kinase pair (CDK9/cyclin- T) complex, also called positive transcription elongation factor b (P-TEFb), which facilitates the transition from abortive to production elongation by phosphorylating the CTD (C-terminal domain) of the large subunit of RNA polymerase II (RNAP II), SUPT5H and RDBP. The CDK9/cyclin-K complex has also a kinase activity toward CTD of RNAP II and can substitute for P-TEFb in vitro

Enzyme or complex: BRD4-P-TEFb complex